Signaling pathway with PLD1 participation was activated in LNCaP cells in the androgen-free environment
Inhibition of Phospholipase D1 mRNA Expression Slows Down the Proliferation Rate of Prostate Cancer Cells That Have Transited to Androgen Independence. Wu Zhou, et al. J Cancer. 2018;9(19):3620-3625. PMC6171019, Fig 1

The signaling pathway with PLD1 participation was activated in LNCaP cells in the androgen-free environment.

Automatic matches of the figure's words to Homo sapiens gene names (unchecked): PLD1, PC, MTOR, BAD
